MNXR172350: meprin A

Reaction: Ser-Pro-Phe-Arg (MNXM1099783) + Arg-Pro-Pro-Gly-Npa (MNXM1099820) = Arg-Pro-Pro-Gly-Npa-Ser-Pro-Phe-Arg (MNXM1099821) + H2O (WATER)
Not balanced or not checked.
Compounds:
- Ser-Pro-Phe-Arg (MNXM1099783; sabiorkM:30286)
- Arg-Pro-Pro-Gly-Npa (MNXM1099820; sabiorkM:30327)
- Arg-Pro-Pro-Gly-Npa-Ser-Pro-Phe-Arg (MNXM1099821; sabiorkM:30328)
- H2O (WATER; mnx:WATER), H2O, charge 0, SMILES [H]O[H]
EC numbers: 3.4.24.18 (meprin A)

The same reaction in each source database:
- SABIO-RK 14492: H2O + Arg-Pro-Pro-Gly-Npa-Ser-Pro-Phe-Arg = Ser-Pro-Phe-Arg + Arg-Pro-Pro-Gly-Npa
